Reaction: H2O + beta-D-Fructose 2,6-bisphosphate <-> Phosphate + D-Fructose 6-phosphate (SABIO-RK)

Blastocladiella emersonii: fructose-2,6-bisphosphate 2-phosphatase (EC 3.1.3.46). Source: Fructose 2,6-bisphosphate and carbohydrate metabolism during the life cycle of the aquatic fungus Blastocladiella emersonii (PMID 2161899).
  - H2O + beta-D-Fructose 2,6-bisphosphate => Phosphate + D-Fructose 6-phosphate; rate law Michaelis-Menten; pH 7.1, 30 °C; Km(beta-D-Fructose 2,6-bisphosphate) 4e-07 M
  - beta-D-Fructose 2,6-bisphosphate + H2O => D-Fructose 6-phosphate + Phosphate; rate law Noncompetitive inhibition; pH 7.1, 30 °C; Ki(D-Fructose 6-phosphate) 1.25e-05 M, Km(beta-D-Fructose 2,6-bisphosphate) 4e-07 M
Bos taurus: fructose-2,6-bisphosphate 2-phosphatase (EC 3.1.3.46), PFKFB2 (P26285). Source: Purification and characterization of myocardial fructose-6-phosphate,2-kinase and fructose-2,6-bisphosphate (PMID 2837472).
  - beta-D-Fructose 2,6-bisphosphate + H2O => D-Fructose 6-phosphate + Phosphate; tissue heart; rate law Noncompetitive inhibition; pH 7.5, 30 °C; Km(beta-D-Fructose 2,6-bisphosphate) 4e-05 ± 5e-06 M, Ki(D-Fructose 6-phosphate) 1.1e-05 ± 1e-06 M, Vmax 5.5e-07 ± 6.667e-08 katal g^-1, concentration(beta-D-Fructose 2,6-bisphosphate) 1e-07 to 1e-05 M, concentration(D-Fructose 6-phosphate) 0 to 5e-05 M
  - H2O + beta-D-Fructose 2,6-bisphosphate => D-Fructose 6-phosphate + Phosphate; tissue heart; rate law Noncompetitive inhibition; pH 7.5, 30 °C; Km(beta-D-Fructose 2,6-bisphosphate) 3.6e-05 ± 5e-06 M, Ki(D-Fructose 6-phosphate) 9.5e-06 ± 9e-07 M, concentration(D-Fructose 6-phosphate) 0 to 5e-05 M, concentration(beta-D-Fructose 2,6-bisphosphate) 1e-07 to 1e-05 M, Vmax 5.167e-07 ± 5e-08 katal g^-1
Rattus norvegicus: fructose-2,6-bisphosphate 2-phosphatase (EC 3.1.3.46), Pfkfb1 (P07953). Source: Kinetic studies of Fructose 6-Phosphate,2-kinase and Fructose 2,6-Bisphosphatase (PMID 6327699).
  - H2O + beta-D-Fructose 2,6-bisphosphate => D-Fructose 6-phosphate + Phosphate; tissue liver; pH 7.5, 30 °C; Km(beta-D-Fructose 2,6-bisphosphate) 1e-06 M, concentration(beta-D-Fructose 2,6-bisphosphate) 2e-05 M
  - beta-D-Fructose 2,6-bisphosphate + H2O => Phosphate + D-Fructose 6-phosphate; tissue liver; rate law Noncompetitive inhibition; pH 7.5, 30 °C; concentration(D-Fructose 6-phosphate) 0 to 4e-06 M, Ki(D-Fructose 6-phosphate) 1.2e-06 M, concentration(beta-D-Fructose 2,6-bisphosphate) 5e-07 to 4.5e-06 M, Ki(D-Fructose 6-phosphate) 1.5e-06 M, concentration(unknown compound) 0.25 mg/ml
Rattus norvegicus: fructose-2,6-bisphosphate 2-phosphatase (EC 3.1.3.46), Pfkfb4 (P25114). Source: Glutamate 325 is a General Acid-Base Catalyst in the Reaction Catalyzed by Fructose-2,6-bisphosphatase (PMID 11123954).
  - H2O + beta-D-Fructose 2,6-bisphosphate => Phosphate + D-Fructose 6-phosphate; tissue testis; concentration(Enzyme) 0.0005 mg/ml, kcat/Km(beta-D-Fructose 2,6-bisphosphate) 3.53e+05 M^-1 s^-1, concentration(beta-D-Fructose 2,6-bisphosphate) 2e-08 to 0.0005 M, Vmax 7.5e-07 katal g^-1, kcat 0.042 s^-1, Km(beta-D-Fructose 2,6-bisphosphate) 1.2e-07 M
  - beta-D-Fructose 2,6-bisphosphate + H2O => D-Fructose 6-phosphate + Phosphate; tissue testis; Km(beta-D-Fructose 2,6-bisphosphate) 9.1e-06 M, Vmax 3.333e-08 katal g^-1, kcat/Km(beta-D-Fructose 2,6-bisphosphate) 210 M^-1 s^-1, concentration(Enzyme) 0.014 mg/ml, concentration(beta-D-Fructose 2,6-bisphosphate) 2e-08 to 0.0005 M, kcat 0.0019 s^-1
  - H2O + beta-D-Fructose 2,6-bisphosphate => D-Fructose 6-phosphate + Phosphate; tissue testis; pKa 5.5 ± 0.2, pKa 9.2 ± 0.2, concentration(beta-D-Fructose 2,6-bisphosphate) 1e-05 M, concentration(Enzyme) 9e-08 M, kcat 0.052 ± 0.0004 s^-1, concentration(H+) 1e-09 to 1e-05 M
  - beta-D-Fructose 2,6-bisphosphate + H2O => D-Fructose 6-phosphate + Phosphate; tissue testis; concentration(Enzyme) 7.6e-07 M, kcat 0.0033 ± 0.0004 s^-1, pKa 9 ± 0.2, concentration(beta-D-Fructose 2,6-bisphosphate) 7.5e-05 M, concentration(H+) 1e-09 to 1e-05 M, pKa 6.5 ± 0.2
  - beta-D-Fructose 2,6-bisphosphate + H2O => Phosphate + D-Fructose 6-phosphate; tissue testis; activated by Formate; concentration(H+) 1e-09 to 1e-05 M, pKa 5.8 ± 0.2, concentration(Formate) 0.05 M, concentration(beta-D-Fructose 2,6-bisphosphate) 7.5e-05 M, kcat 0.0087 ± 0.0004 s^-1, concentration(Enzyme) 7.6e-07 M, pKa 8.8 ± 0.2
  - H2O + beta-D-Fructose 2,6-bisphosphate => Phosphate + D-Fructose 6-phosphate; tissue testis; activated by Acetate; concentration(Enzyme) 0.014 mg/ml, Vmax 1e-07 katal g^-1, concentration(beta-D-Fructose 2,6-bisphosphate) 7.5e-05 M, Km(Acetate) 0.39 ± 0.04 M, concentration(Acetate) 0 to 1 M
  - H2O + beta-D-Fructose 2,6-bisphosphate => D-Fructose 6-phosphate + Phosphate; tissue testis; activated by Propanoate; concentration(Enzyme) 0.057 mg/ml, concentration(Propionate) 0 to 0.5 M, concentration(beta-D-Fructose 2,6-bisphosphate) 7.5e-05 M, Km(Propionate) 0.13 M, Vmax 1.167e-08 katal g^-1
  - beta-D-Fructose 2,6-bisphosphate + H2O => D-Fructose 6-phosphate + Phosphate; tissue testis; activated by Formate; Vmax 2.333e-07 katal g^-1, concentration(Enzyme) 0.014 mg/ml, concentration(Formate) 0 to 0.5 M, concentration(beta-D-Fructose 2,6-bisphosphate) 7.5e-05 M, Km(Formate) 0.003 M
  - beta-D-Fructose 2,6-bisphosphate + H2O => D-Fructose 6-phosphate + Phosphate; tissue testis; activated by Formate; Km(beta-D-Fructose 2,6-bisphosphate) 4e-07 M, Vmax 2.333e-07 katal g^-1, concentration(Enzyme) 0.014 mg/ml, concentration(Formate) 0.5 M, concentration(beta-D-Fructose 2,6-bisphosphate) 2e-08 to 0.0005 M, kcat 0.014 s^-1
  - H2O + beta-D-Fructose 2,6-bisphosphate => D-Fructose 6-phosphate + Phosphate; tissue testis; activated by Formate; concentration(Formate) 0 to 0.005 M, Km(Formate) 0.0002 M, concentration(Enzyme) 0.014 mg/ml, Vmax 4e-07 katal g^-1, concentration(beta-D-Fructose 2,6-bisphosphate) 0.00018 M
  - H2O + beta-D-Fructose 2,6-bisphosphate => Phosphate + D-Fructose 6-phosphate; tissue testis; activated by Azide; Vmax 1.667e-07 katal g^-1, concentration(Enzyme) 0.014 mg/ml, Km(Azide) 0.0001 M, concentration(beta-D-Fructose 2,6-bisphosphate) 7.5e-05 M, concentration(Azide) 0 to 0.005 M
  - beta-D-Fructose 2,6-bisphosphate + H2O => Phosphate + D-Fructose 6-phosphate; tissue testis; inhibited by Oxalate; Vmax 6.667e-09 katal g^-1, concentration(Oxalate) 0.1 M, concentration(beta-D-Fructose 2,6-bisphosphate) 7.5e-05 M, concentration(Enzyme) 0.014 mg/ml
  - H2O + beta-D-Fructose 2,6-bisphosphate => D-Fructose 6-phosphate + Phosphate; tissue testis; activated by Acetate; concentration(beta-D-Fructose 2,6-bisphosphate) 7.5e-05 M, concentration(Acetate) 0 to 1 M, Vmax 1.167e-08 katal g^-1, Km(Acetate) 0.033 M, concentration(Enzyme) 0.057 mg/ml
  - beta-D-Fructose 2,6-bisphosphate + H2O => Phosphate + D-Fructose 6-phosphate; tissue testis; activated by Propanoate; Vmax 6e-08 katal g^-1, concentration(Propionate) 0 to 0.5 M, concentration(beta-D-Fructose 2,6-bisphosphate) 7.5e-05 M, concentration(Enzyme) 0.014 mg/ml, Km(Propionate) 0.44 ± 0.02 M
  - H2O + beta-D-Fructose 2,6-bisphosphate => D-Fructose 6-phosphate + Phosphate; tissue testis; activated by Formate; concentration(beta-D-Fructose 2,6-bisphosphate) 7.5e-05 M, concentration(Formate) 0 to 0.5 M, Km(Formate) 0.036 M, concentration(Enzyme) 0.057 mg/ml, Vmax 1e-07 katal g^-1
  - beta-D-Fructose 2,6-bisphosphate + H2O => D-Fructose 6-phosphate + Phosphate; tissue testis; activated by Azide; Vmax 1.817e-07 katal g^-1, Km(Azide) 0.011 M, concentration(Enzyme) 0.057 mg/ml, concentration(beta-D-Fructose 2,6-bisphosphate) 7.5e-05 M
  - beta-D-Fructose 2,6-bisphosphate + H2O => Phosphate + D-Fructose 6-phosphate; tissue testis; concentration(beta-D-Fructose 2,6-bisphosphate) 7.5e-05 M, Vmax 6.667e-09 katal g^-1, concentration(Enzyme) 0.057 mg/ml
Rattus norvegicus: fructose-2,6-bisphosphate 2-phosphatase (EC 3.1.3.46), Pfkfb2 (Q9JJH5). Source: Islet fructose 6-phosphate, 2-kinase:fructose 2,6-bisphosphatase: isozymic form, expression, and characterization (PMID 8573123).
  - beta-D-Fructose 2,6-bisphosphate + H2O => Phosphate + D-Fructose 6-phosphate; tissue pancreatic islet; recombinant; pH 7.5, 25 °C; Vmax 6.5e-07 ± 3.833e-08 katal g^-1, Km(beta-D-Fructose 2,6-bisphosphate) 3e-07 ± 1e-08 M, concentration(beta-D-Fructose 2,6-bisphosphate) 1e-07 to 2e-06 M
  - beta-D-Fructose 2,6-bisphosphate + H2O => Phosphate + D-Fructose 6-phosphate; tissue pancreatic islet; inhibited by 6-Phosphogluconate; rate law Competitive inhibition; recombinant; pH 7.5, 25 °C; concentration(beta-D-Fructose 2,6-bisphosphate) 1e-07 to 2e-06 M, concentration(6-Phosphogluconate) 0 to 4e-06 M, Ki(6-Phosphogluconate) 2.3e-06 M